Pathway figure: RIPK3 regulates microglial polarization through the TLR4/MyD88 pathway in neuropathic pain
Paper: RIPK3 regulates microglial polarization through the TLR4/MyD88 pathway in neuropathic pain. Sihan E, et al. Mol Pain. 2025;21(NA). PMC12461077, F1
Candidate Homo sapiens genes, from OCR of the figure and alias matching: TLR4, MYD88, RIPK3, ARG1, CD86
Candidate Mus musculus genes, from OCR of the figure and alias matching: Tlr4, Myd88, Ripk3, Cd86

Caption: Mechanism of RIPK3/TLR4/MyD88 pathway in microglial polarization in neuropathic pain
